SynGO synapse annotation of Erc1
Organism: Mus musculus
Type: Gene Ontology causal activity model
Rationale: Using an ELKS1/2 double knockout, this publication provides multiple lines of evidence that ELKS1 controls synaptic vesicle priming at excitatory synapses. -ELKS DKO leads to a reduction in spontaneous and action potential-evoked release at excitatory synapses (Figure 2). -ELKS DKO displays a reduction of sucrose-induced vesicle fusion, an established method for measuring vesicle priming. This effect can be rescued by reintroduction of ELKS1 (figure 7). In addition, there is a significant reduction in vesicle fusion during short action potential trains, which is in line with a defect in priming (figure 4). 13/4/2017 Pim - Effect on priming may be synapse type related. In inhibitory synapses this effect seems absent although ELKS influences SV release via an indirect mechanism. (see ticket #333).. Experimental description: All experiments using mice were performed according to institutional guidelines at Harvard University. Conditional double knockout (cDKO) mice that remove the ELKS1α/2α proteins were generated by crossing conditional knockout mice for the Erc1 ([Liu et al., 2014] RRID:IMSR_JAX:015830) and Erc2 ([Kaeser et al., 2009] RRID:IMSR_JAX:015831) genes. ELKS1α/2α cDKO mice were maintained as double homozygote line.

Annotated activities:
1. activity of Erc1 [cell-based assay, knockout, patch-clamp recording: PMID 27253063]
   part of: synaptic vesicle priming (occurs in glutamatergic synapse (part of hippocampal formation)) [PMID 27253063]

Gene products: Erc1